Text mining of the figure suggests these Homo sapiens genes: CDH1, FOXA1, ATRX, CCNE1, DAXX, HJURP, ANP32E, NPM1, DEK, SKP2, PI3

Caption: Histone chaperone landscape of breast cancer metastasis. (1) APLF downregulation causes recruitment of repressive histone MacroH2A.1 in the promoter of mesenchymal genes like SNAI1, SNAI2 and MMPs, thereby promoting MET. Another pathway by APLF is showing, how repressive histone mark EZH2/H3K27me3 is recruited in the promoter region of FOXA1. In absence of FOXA1, CDH1 stops transcribing, thus pushing the cell towards EMT. (2) In ANP32E over-expressed cells, cell cycle regulator E2F1 causes upregulation of Cyclin E1/E2 therefore leading the cells to cell cycle. However, ANP32E itself is regulated at the transcript level by mi-RNA-141. (3) Over-expression of FACT has been associated with Breast Cancer Metastasis. (4) DEK has been found to directly inhibit CDH1, thus causing EMT. DEK also promotes angiogenesis by binding to DRE (DEK Response Element) in the VEGF promoter and recruiting p300 and HIF-α. Another pathway is showing how DEK induces metastasis via PI3K/AKT/mTOR pathway. (5) ASF1B is found to be upregulated in breast cancer metastasis. (6) NPM1 causes c-FOS suppression via YY1 expression. NPM1 also upregulates CDH1 levels, which causes SKP2 degradation, leading to p27KIP1 ubiquitination, thereby inducing breast cancer proliferation. (7) DNA Double Strand Breaks (DSBs) causes recruitment of ATM, which phosphorylates HJURP. HJURP along with DNA repairing protein hMSH5 and NBS1 repairs the DNA. (8) DAXXX inhibits c-MET [proto-oncogene] directly as well as via HDAC2 recruitment. DAXX binds to the promoter region of RAD-51 and forms repressive mark. However in breast cancer metastasis, downregulation of DAXX is found which causes over-expression of RAD-51 and the entire process corroborates the metastatic phenomenon
Paper: A three layered histone epigenetics in breast cancer metastasis. Debparna Nandy, et al. Cell Biosci. 2020;10:52. PMC7106732, Fig. 2
Pathway figure: Histone chaperone landscape of breast cancer metastasis
